SKIDA1: pathway-derived functional interactions
Reactome functional interaction network. Organism: Homo sapiens.

SKIDA1 is acted on by [expression control] MYC.